# SPTAN1
Type: protein
Organism: Homo sapiens
Identifier: Q13813
Protein name: Spectrin alpha chain, non-erythrocytic 1

Targets:
SPTAN1 up-regulates the activity of ERCC4 (indirect). PMID 19102630
SPTAN1 up-regulates Membrane_blebbing (phenotype) (indirect). PMID 9624143
SPTAN1 is a component of Non-erythrocytic spectrin (complex). PMID 24302288